aromatic amino acid aminotransferase I / 2-aminoadipate transaminase
KEGG ortholog K00838
Symbol: ARO8
EC: 2.6.1.57, 2.6.1.39, 2.6.1.27, 2.6.1.5

Reactions catalysed:
  L-Phenylalanine + 2-Oxoglutarate <=> Phenylpyruvate + L-Glutamate (R00694)
  L-Tyrosine + 2-Oxoglutarate <=> 3-(4-Hydroxyphenyl)pyruvate + L-Glutamate (R00734)
  L-2-Aminoadipate + 2-Oxoglutarate <=> 2-Oxoadipate + L-Glutamate (R01939)

Pathways:
  Ubiquinone and other terpenoid-quinone biosynthesis (map00130)
  Cysteine and methionine metabolism (map00270)
  Lysine biosynthesis (map00300)
  Tyrosine metabolism (map00350)
  Phenylalanine metabolism (map00360)
  Tryptophan metabolism (map00380)
  Phenylalanine, tyrosine and tryptophan biosynthesis (map00400)
  Novobiocin biosynthesis (map00401)
  Isoquinoline alkaloid biosynthesis (map00950)
  Tropane, piperidine and pyridine alkaloid biosynthesis (map00960)
  Metabolic pathways (map01100)
  Biosynthesis of secondary metabolites (map01110)
  2-Oxocarboxylic acid metabolism (map01210)
  Biosynthesis of amino acids (map01230)

Modules:
  Phenylalanine biosynthesis, chorismate => phenylpyruvate => phenylalanine (M00024)
  Tyrosine biosynthesis, chorismate => HPP => tyrosine (M00025)
  Lysine biosynthesis, AAA pathway, 2-oxoglutarate => 2-aminoadipate => lysine (M00030)
  Methionine salvage pathway (M00034)
  Tyrosine degradation, tyrosine => homogentisate (M00044)

Functional classification:
  KEGG Orthology (KO) > Brite Hierarchies > Protein families: metabolism > Amino acid related enzymes
  Enzymes > 2. Transferases > 2.6  Transferring nitrogenous groups > 2.6.1  Transaminases > 2.6.1.5  tyrosine transaminase
  Enzymes > 2. Transferases > 2.6  Transferring nitrogenous groups > 2.6.1  Transaminases > 2.6.1.27  tryptophan transaminase
  Enzymes > 2. Transferases > 2.6  Transferring nitrogenous groups > 2.6.1  Transaminases > 2.6.1.39  2-aminoadipate transaminase
  Enzymes > 2. Transferases > 2.6  Transferring nitrogenous groups > 2.6.1  Transaminases > 2.6.1.57  aromatic-amino-acid transaminase
  Amino acid related enzymes > Aminotransferase (transaminase) > Class I

Genes in model organisms:
  Saccharomyces cerevisiae (budding yeast): ARO8
  Schizosaccharomyces pombe (fission yeast): SPOM_SPCC569.07, SPOM_SPBC1773.13, SPOM_SPAC56E4.03

Cross-references:
  COG: COG1167
  GO: 0008793 0047536

References:
  Iraqui I et al. Characterisation of Saccharomyces cerevisiae ARO8 and ARO9 genes encoding aromatic aminotransferases I and II reveals a new aminotransferase subfamily. Mol Gen Genet 257:238-48 (1998) PMID:9491083
